Cyclohexane-1-carbonyl-CoA + Acceptor <=> Cyclohex-1-ene-1-carbonyl-CoA + Reduced acceptor
KEGG reaction R05619

Equation
Cyclohexane-1-carbonyl-CoA + Acceptor <=> Cyclohex-1-ene-1-carbonyl-CoA + Reduced acceptor

Compounds
  Acceptor (C00028)
  Reduced acceptor (C00030)
  Cyclohex-1-ene-1-carbonyl-CoA (C09811, C28H44N7O17P3S)
  Cyclohexane-1-carbonyl-CoA (C09823, C28H46N7O17P3S)

Substrate-product pairs
  Cyclohex-1-ene-1-carbonyl-CoA / Cyclohexane-1-carbonyl-CoA (RC02035)

Pathways
  Benzoate degradation (map00362)
  Metabolic pathways (map01100)
  Microbial metabolism in diverse environments (map01120)

Modules
  Benzoate degradation, cyclohexanecarboxylic acid =>pimeloyl-CoA (M00540)

Enzymes
  (EC 1.3.-.-)

Orthologs
  cyclohexanecarboxyl-CoA dehydrogenase (aliB, K04117)

Comment
  BadJ
